CAB3, chlorophyll A/B binding protein 3 (Arabidopsis thaliana)
============================================================

Lipid-related gene in the LIPID MAPS Proteome Database (LMP010028). Gene ID 839869. UniProt Q8VZ87.

Synonyms: AB180; CAB3; CELLULOSE SYNTHASE LIKE B3; chlorophyll A/B binding protein 3; CSLB3; F1N18.5; LHCB1.2; LIGHT HARVESTING CHLOROPHYLL A/B BINDING PROTEIN 1.2
Alternate names: chlorophyll A/B binding protein 3
Summary: member of Chlorophyll a/b-binding protein family